Human Papillomavirus 16E6 and NFX1-123 Potentiate Notch Signaling and Differentiation without Activating Cellular Arrest
Human Papillomavirus 16E6 and NFX1-123 Potentiate Notch Signaling and Differentiation without Activating Cellular Arrest. Portia A. Vliet-Gregg, et al. Virology. ;478:50-60. PMC4383269, F9

. Model of 16E6 and NFX1-123WT regulation of Notch1, Notch canonical pathway genes and keratinocyte differentiation pathway genes.

Candidate Homo sapiens genes, from OCR of the figure and alias matching: NOTCH1, LORICRIN, HES1, HES5
